Lunresertib (USAN)
KEGG drug D12736

Properties
- Formula: C18H20N4O2
- Exact mass: 324.1586
- Mol weight: 324.38

Efficacy
- Antineoplastic, Membrane-associated protein kinase inhibitor

Targets
- PKMYT1

Pathways of the targets
- Oocyte meiosis (hsa04114)
- Progesterone-mediated oocyte maturation (hsa04914)

Classification
- Target-based classification of drugs > Protein kinases > Serine/threonine kinases > Other > PKMYT1

Cross-references
- CAS: 2719793-90-3
- PubChem: 497621149
- PDB-CCD: QGI[PDBj]
